GMP biosynthesis in Azoarcus olearius

Class: Purine metabolism

Sub-pathway: GMP from XMP (L-Gln route)
Step 1 of 1: GMP synthase [glutamine-hydrolyzing], gene guaA (azo1581), UniProt A1K5U3, EC 6.3.5.2
  XMP + L-glutamine + ATP + H2O = GMP + L-glutamate + AMP + diphosphate + 2 H(+) [RHEA:11680]
  Evidence for the pathway: by sequence model
